Hormones
Homo sapiens, Comparative Toxicogenomics Database, MeSH D006728

Hormones affects the activity of protein:
- LIPE (PMID 3420405)
